# RABGEF1
Type: protein
Organism: Homo sapiens
Identifier: Q9UJ41
Protein name: Rab5 GDP/GTP exchange factor

Curated causal relations that act on it:
- RABEP1 (Rab GTPase-binding effector protein 1) up-regulates RABGEF1 by binding.
  Evidence (PMID 11452015; Homo sapiens): We show that rabaptin-5 increases the exchange activity of rabex-5 on rab5.
- AP-1/clathrin vescicle (complex: 1-phosphatidyl-1D-myo-inositol 4-phosphate, CLTA, CLTB, CLTCL1, CLTC, AP-1 complex) up-regulates the activity of RABGEF1 by relocalization.
  Evidence (PMID 27411398; Mus musculus): AP-1/sigma1A-ArfGAP1-Rabex-5 complex formation leads to more endosomal Rabex-5 and enhanced, Rab5GTP-stimulated Vps34 PI3-kinase activity, which is essential for multivesicular body endosome formation.